Possible Homo sapiens genes, matched automatically to the figure's text: SIRT1, SIRT3, PINK1, SOD2

Caption: Metformin likely acts on intervertebral disc degeneration through SIRT-related signalling pathways. Metformin reduces ADAMTs and MMPs by inhibiting the PI3K/Akt signaling pathway. Activation of AMPK by metformin reduces COX2 expression by activating the SIRT1 and activates the SIRT3 pathway on the other hand, thereby increasing PINK1, FOXO3, and mitochondrial activity, and consequently decreasing IL-1β and ROS levels. Figure adapted from Server Medical Art (https://smart.servier.com/). COX2, cyclooxygenase-2; PI3K, phosphoinositide 3-kinase; ROS, reactive oxygen species; SIRT, sirtuin; ADAMTS, a disintegrin and metalloproteinase with thrombospondin motifs; AMPK, AMP)-activated protein kinase; SOD, superoxide dismutase; PINK, PTEN) induced putative kinase
Paper: Metformin prevents the onset and progression of intervertebral disc degeneration: New insights and potential mechanisms (Review). Wenzhi Yang, et al. Int J Mol Med. 2024 Aug;54(2). PMC11232665, F4
Pathway figure: Metformin likely acts on intervertebral disc degeneration through SIRT-related signalling pathways
